microRNA: mmu-miR-466l-3p
Species: Mus musculus
Database: miRTarBase
Content: experimentally tested microRNA to target interactions; genes are those of the organism named

Repressed targets with strong evidence (3):
- Bdnf (brain derived neurotrophic factor): Luciferase reporter assay, Western blotting, qRT-PCR, Flow cytometry; PMID 32793611
- Ifna1 (interferon alpha 1): Luciferase reporter assay, qRT-PCR; PMID 23042536
- Il10 (interleukin 10): qRT-PCR, Luciferase reporter assay (site UACCUCUCUCCGAAAUAUUUAUU, CCUCAGUUCCCAUUCUAUUAUU); PMID 20410487

Weak evidence from HITS-CLIP, PMID 19536157 (2):
Lhx6, Nrp2

Weak evidence from HITS-CLIP, PMID 21258322 (9):
- Xkr8 (XK related 8)
- Gas2l3 (growth arrest-specific 2 like 3)
- Parvb (parvin, beta)
- Gmeb1 (glucocorticoid modulatory element binding protein 1)
- S1pr5 (sphingosine-1-phosphate receptor 5)
- Anln (anillin, actin binding protein)
- Zfp113 (zinc finger protein 113)
- Pnpla3 (patatin-like phospholipase domain containing 3)
- Krt20 (keratin 20)

Weak evidence from HITS-CLIP, PMID 23142080 (8):
Ccdc71, Ing3, Ipcef1, Nlgn1, Nnt, Slitrk2, Suz12, Znrf1

Weak evidence from HITS-CLIP, PMID 23597149 (1):
Paxbp1

Weak evidence from HITS-CLIP, PMID 25083871 (106):
A130010J15Rik, Actr10, Alkbh6, Arhgap11a, Arid4b, Atf7, Atp10a, B3gat1, Bcdin3d, Bub1, Camsap2, Cbx3, Ccdc121rt1, Cdc14b, Cecr2, Chst15, Cpeb1, Cxadr, Cysltr1, Defb30, Ehbp1, Elavl1, Eno2, Erich1, Etfbkmt,
Fam91a1, Fgf16, Gm8369, Golt1a, Gpr3, Hapln4, Homer2, Hoxc4, Id2, Igfbp3, Ikzf5, Il3, Jmjd1c, Jmjd4, Lin54, Lrrc71, Lrrc8a, Lyrm9, Maff, Mllt3, Mpped2, Nfkbia, Nr2c1, Ntrk3, Obox3,
Ogdh, Osgin2, Padi2, Pcdh20, Pcnx4, Pfkl, Pias1, Pik3r1, Piwil2, Plce1, Prlr, Prrx1, Rbm41, Rccd1, Rce1, Rcor3, Rgs3, Sec23ip, Selenos, Skint7, Slc1a7, Slc22a15, Slc35a3, Slc35d2, Slc7a11,
Slc9d1, Snhg11, Srsf12, Suv39h2, T2, Tbx2, Tbx4, Tet3, Tigd5, Tmc1, Tmc8, Tmem167, Tmem278, Tmprss11f, Tnfaip6, Trak2, Trhr, Trp53rkb, Ttc14, Ube2j2, Ugt2b35, Uqcc4, Zbed6, Zbtb6, Zfp11,
Zfp169, Zfp322a, Zfp384, Zfp84, Zfp874b, Zfyve27
